Type: protein family
Organism: Homo sapiens

Targets:
[this protein family] down-regulates Apoptosis (phenotype) (indirect). PMID 16146838
[this protein family] stabilizes CDKN1A by phosphorylation at Thr145. PMID 20307683
[this protein family] up-regulates MDM2 by phosphorylation at Ser166, Ser186. PMID 18467333
[this protein family] up-regulates RELA by phosphorylation at Ser276. PMID 19911008
[this protein family] up-regulates RPS19 by phosphorylation. PMID 16266891
[this protein family] down-regulates the activity of BAD by phosphorylation at Ser99, Ser118, Ser75. PMID 16403219
[this protein family] down-regulates BAD by phosphorylation at Ser118. PMID 10837473
[this protein family] down-regulates CDKN1B by phosphorylation at Thr157. PMID 18593906
[this protein family] down-regulates the activity of CDKN1B by phosphorylation at Thr198. PMID 18593906
[this protein family] down-regulates FOXO (protein family) by phosphorylation. PMID 18593906
[this protein family] down-regulates FOXO3 by phosphorylation at Ser253. PMID 18593906
[this protein family] down-regulates the activity of FOXO3 by phosphorylation at Thr32. PMID 18593906
[this protein family] down-regulates the activity of H3C1 by phosphorylation at Ser11. PMID 17643117
[this protein family] down-regulates the activity of Histone H3 (protein family) by phosphorylation. PMID 17643117
[this protein family] down-regulates MAP3K5 by phosphorylation at Ser83. PMID 19749799
[this protein family] down-regulates MARK3 by phosphorylation at Ser96, Thr95, Thr90. PMID 15319445

Regulator: PIM
Identifier: SIGNOR-PF34
Members: PIM1, PIM3, PIM2